Noncanonical Wnt signaling pathway
Signed pathway graph from NCI-PID. Organism: Homo sapiens.

- GTP activates or gives rise to (+) RhoA/GTP; PAK1; GDP; CDC42/GTP
- CDC42/GDP activates or gives rise to (+) GDP; CDC42/GTP
- RAC1/GDP activates or gives rise to (+) GDP; PAK1
- RhoA/GDP activates or gives rise to (+) GDP; RhoA/GTP
- WNT5A/FZD2 activates or gives rise to (+) YES1; Ca2+
- Ca2+ activates or gives rise to (+) CaMKIIA
- Ca2+ promotes (+) calcineurin-NFAT signaling pathway (process)
- CaMKIIA activates or gives rise to (+) MAP3K7
- MAP3K7 activates or gives rise to (+) Nemo like kinase
- YES1 activates or gives rise to (+) CDC42/GTP
- AP2 activates or gives rise to (+) WNT5A/FZD2/ROR2(dimer)/DVL2
- ARRB2 activates or gives rise to (+) WNT5A/FZD2/ROR2(dimer)/DVL2
- WNT5A/FZD2/ROR2(dimer)/FLNA is a complex of FLNA, WNT5A/FZD2/ROR2(dimer)
- WNT5A/FZD2/ROR2(dimer)/FLNA activates or gives rise to (+) JNK family-active
- JNK family activates or gives rise to (+) JNK family-active
- CK1 alpha/NFAT1 is a complex of CDC42/GTP, NFATC2, CSNK1A1
- CK1 alpha/NFAT1 suppresses (-) calcineurin-NFAT signaling pathway (process)
- PRKCZ activates or gives rise to (+) JNK family-active
- JNK family-active promotes (+) establishment of cell polarity (process)
- TAB family activates or gives rise to (+) Nemo like kinase
- Nemo like kinase/SETDB1/CHD7 is a complex of CHD7, SETDB1, Nemo like kinase
- Nemo like kinase/SETDB1/CHD7/PPARG is a complex of PPARG, Nemo like kinase/SETDB1/CHD7
- WNT1/FZD7-FZD1 activates or gives rise to (+) DVL
- WNT3A-WNT5A/FZD5-FZD6/ROR2(dimer)/CTHRC1(trimer) activates or gives rise to (+) DVL
- clathrin coat assembly activates or gives rise to (+) WNT5A/FZD2/ROR2(dimer)/DVL2
- WNT5A/FZD2/ROR2(dimer)/DVL2 is a complex of DVL2, WNT5A/FZD2/ROR2(dimer)
- WNT5A/FZD2/ROR2(dimer)/DVL2 activates or gives rise to (+) PAK1
- DVL is released or formed from protein polymerization
- DVL activates or gives rise to (+) PAK1
- DVL/DAAM1 is a complex of DAAM1, DVL
- DVL/DAAM1 activates or gives rise to (+) RhoA/GTP
- RhoA/GTP activates or gives rise to (+) ROCK1
- ROCK1 promotes (+) cell migration (process)
- WNT5A/FZD7/ROR2(dimer)/DVL2 is a complex of DVL
- WNT5A/FZD7/ROR2(dimer) is a complex of DVL
- WNT5A/FZD7/ROR2(dimer) activates or gives rise to (+) DVL
- PAK1 promotes (+) JNK cascade (process)

Genes (21): ARRB2, CDC42, CHD7, CSNK1A1, DAAM1, DVL1, DVL2, FLNA, FZD2, FZD7, MAP3K7, NFATC2, PAK1, PPARG, PRKCZ, RAC1, ROCK1, SETDB1, WNT1, WNT5A, YES1